Position of D27 within the  biosynthesis and signaling pathway
The Arabidopsis Ortholog of Rice DWARF27 Acts Upstream of MAX1 in the Control of Plant Development by Strigolactones. Mark T. Waters, et al. Plant Physiol. 2012 Jul;159(3):1073-1085. PMC3387695, F7

Position of D27 within the biosynthesis and signaling pathway. Enzymatic steps are denoted with solid arrows, transport steps with dashed arrows, and signaling steps with thick arrows. AtD14 may be a receptor, a hydrolytic enzyme that processes into a further active compound, or a combination of both; for a discussion, see . [See online article for color version of this figure.]
